MNXR188385: Melibiose transport in via antiport (periplasm)

Reaction: PMF (MNXM01) [side 1] + melibiose [side 2] = PMF (MNXM01) [side 2] + melibiose [side 1]
Mass and charge balanced. Transport between compartments.
Compounds:
- PMF (MNXM01; mnx:PMF), H, charge 1, SMILES [H+]
- melibiose (named as in the source reaction)

The same reaction in each source database:
- BiGG MELIBt3ipp (Melibiose transport in via antiport (periplasm)): H+ [cytosol] + Melibiose C12H22O11 [periplasm] = Melibiose C12H22O11 [cytosol] + H+ [periplasm]
